Organism: multiple species (generic pathway)

Steps (the source gives no order; links and order are inferred where one step's product is used by another):

Reaction 1: State transition
tyrosine => DOPA
Compartment: cytosol
Catalysed by: TH
Where:
  TH: family of Homo sapiens TH; Bos taurus TH; Caenorhabditis elegans cat-2; Danio rerio th2; Drosophila melanogaster ple; Macaca mulatta TH; Mus musculus Th; Pan troglodytes TH; Rattus norvegicus Th
Next: step 2

Reaction 2: Heterodimer association
VAT2 [dense core granule] + DOPA [cytosol] => Complex (VAT2/DOPA) [dense core granule]
Where:
  VAT2: family of Homo sapiens SLC18A2; Bos taurus SLC18A2; Macaca mulatta SLC18A2; Mus musculus Slc18a2; Pan troglodytes SLC18A2; Rattus norvegicus Slc18a2
  Complex (VAT2/DOPA) = complex of DOPA, VAT2
Next: step 3

Reaction 3: Dissociation
Complex (VAT2/DOPA) => VAT2 + DOPA
Compartment: dense core granule
Next: step 2, step 24, step 4

Reaction 4: State transition
DOPA => dopamine
Compartment: dense core granule
Catalysed by: DOPA decarb.
Where:
  DOPA decarb.: family of Homo sapiens DDC; Anopheles gambiae 1280045; Arabidopsis thaliana TYRDC; Caenorhabditis briggsae A0AAE9JC73; Caenorhabditis elegans hdl-1, bas-1; Danio rerio ddc; Drosophila melanogaster Tdc2, Ddc; Macaca mulatta DDC; Mus musculus Ddc; Oryza sativa Japonica Group Os10g0380800; Pan troglodytes DDC; Rattus norvegicus Ddc
Next: step 20, step 5

Reaction 5: State transition
dopamine [dense core granule] => norepinephrine [cytosol]
Catalysed by: DBH [cytosol]
Where:
  DBH: family of Homo sapiens DBH; Bos taurus DBH; Drosophila melanogaster Tbh; Macaca mulatta DBH; Mus musculus Dbh; Pan troglodytes DBH; Rattus norvegicus Dbh
Next: step 13, step 6

Reaction 6: State transition
norepinephrine => epinephrine
Compartment: cytosol
Catalysed by: PNMT
Where:
  PNMT: family of Homo sapiens PNMT, INMT, NNMT; Bos taurus PNMT; Caenorhabditis elegans anmt-2, anmt-3, anmt-1; Danio rerio zgc:64002; Macaca mulatta NNMT; Mus musculus Nnmt, Pnmt, Inmt; Pan troglodytes PNMT, NNMT, INMT; Rattus norvegicus Inmt, Nnmt; Xenopus tropicalis XB5846576
Next: step 7, step 10

Reaction 7: Transport
epinephrine [cytosol] => epinephrine
Next: step 18, step 8

Reaction 8: Heterodimer association
amine translocator [cytosol] + epinephrine => Complex (amine translocator/epinephrine) [cytosol]
Where:
  amine translocator: family of Homo sapiens SLC6A18, SLC6A17, SLC6A15, SLC6A16, SLC6A19, SLC6A20; Bos taurus SLC6A15, SLC6A20; Canis lupus familiaris SLC6A15, SLC6A17; Danio rerio slc6a19a.1, slc6a19b; Drosophila melanogaster CG43066, CG10804; Macaca mulatta SLC6A19, SLC6A18, SLC6A17, SLC6A20; Monodelphis domestica SLC6A15, SLC6A17; Mus musculus Slc6a20b, Slc6a15, Slc6a17, Slc6a18, Slc6a19, Slc6a20a; Pan troglodytes SLC6A18, SLC6A15, SLC6A16, SLC6A17; Rattus norvegicus Slc6a19, Slc6a20a, Slc6a18, Slc6a15
  Complex (amine translocator/epinephrine) = complex of epinephrine, amine translocator
Next: step 9

Reaction 9: Dissociation
Complex (amine translocator/epinephrine) => amine translocator + epinephrine
Compartment: cytosol
Next: step 7, step 10, step 8

Reaction 10: Heterodimer association
VAT1 [dense core granule] + epinephrine [cytosol] => Complex (VAT1/epinephrine) [dense core granule]
Where:
  VAT1: family of Homo sapiens SLC18A2, SLC18A1; Bos taurus SLC18A2; Caenorhabditis elegans cat-1; Drosophila melanogaster Vmat; Macaca mulatta SLC18A1, SLC18A2; Mus musculus Slc18a1, Slc18a2; Pan troglodytes SLC18A2, SLC18A1; Rattus norvegicus Slc18a2, Slc18a1
  Complex (VAT1/epinephrine) = complex of VAT1, epinephrine
Next: step 11

Reaction 11: Dissociation
Complex (VAT1/epinephrine) => epinephrine + VAT1
Compartment: dense core granule
Next: step 13, step 10, step 12

Reaction 12: Transport
epinephrine [dense core granule] => epinephrine
Activated by: SNARE [dense core granule]
Where:
  SNARE: family of Homo sapiens VTI1B, SNAP29, STX12, SNAP23, STX7, VAMP1, SNAP25, VAMP2; Anopheles gambiae 1276226; Arabidopsis thaliana SNAP33, SNAP30, SNAP29, SYP21, SYP24, SYP22, SYP23; Bos taurus STX12, VAMP1, VAMP2, STX7, SNAP25, VTI1B, VAMP3; Caenorhabditis briggsae A0AAE9DWF3, A0AAE9JL12; Caenorhabditis elegans snap-29, aex-4, syx-7, ric-4; Danio rerio vamp2, snap25a, A5PMJ7, stx7l, snap25b; Dictyostelium discoideum sybA; Drosophila melanogaster Snap25, Snap24, Snap29, Syb, Syx7; Entamoeba histolytica HM-1:IMSS EHI_170040; Gallus gallus SNAP25; Macaca mulatta SNAP29, STX7, VAMP2, SNAP23, STX12, SNAP25; Monodelphis domestica F6XYX9, STX7; Mus musculus Vamp3, Snap25, Vamp1, Stx7, Vti1b, Stx12, Snap29; Ornithorhynchus anatinus STX7; Oryza sativa Japonica Group Os01g0254900; Pan troglodytes STX12, SNAP25, SNAP29, VTI1B, STX7, VAMP2, SNAP23; Rattus norvegicus Stx7, Vti1b, Vamp1, Vamp3, Stx12, Snap29; Saccharomyces cerevisiae S288C SNC2, SNC1, PEP12; Schizosaccharomyces pombe 972h- syb1; Strongylocentrotus purpuratus GeneID_373401
Next: step 18, step 8

Reaction 13: Heterodimer association
VAT1 [dense core granule] + norepinephrine [cytosol] => Complex (VAT1/norepinephrine) [dense core granule]
Where:
  Complex (VAT1/norepinephrine) = complex of VAT1, norepinephrine
Next: step 14

Reaction 14: Dissociation
Complex (VAT1/norepinephrine) => norepinephrine + VAT1
Compartment: dense core granule
Next: step 15, step 13, step 10

Reaction 15: Transport
norepinephrine [dense core granule] => norepinephrine
Activated by: SNARE [dense core granule]
Next: step 16, step 19

Reaction 16: Heterodimer association
Na+ + NET [cytosol] + norepinephrine => Complex (NET/norepinephrine) [cytosol]
Where:
  NET: family of Homo sapiens SLC6A2; Bos taurus SLC6A2; Canis lupus familiaris SLC6A2; Gallus gallus SLC6A2; Macaca mulatta SLC6A2; Mus musculus Slc6a2; Pan troglodytes SLC6A2; Rattus norvegicus Slc6a2
  Complex (NET/norepinephrine) = complex of norepinephrine, Na+, NET
Next: step 17

Reaction 17: Dissociation
Complex (NET/norepinephrine) => Na+ + NET + norepinephrine
Compartment: cytosol
Next: step 13, step 16, step 6

Reaction 18: State transition
Mg2+ + epinephrine => Mg2+ + (degraded)
Catalysed by: MAO | COMT
Where:
  MAO: family of Homo sapiens MAOB, MAOA; Bos taurus MAOB, MAOA; Canis lupus familiaris MAOB, MAOA; Danio rerio maoa; Macaca mulatta MAOB; Mus musculus Maoa, Maob; Pan troglodytes MAOA, MAOB; Rattus norvegicus Maob, Maoa
  COMT: family of Homo sapiens COMT; Mus musculus Comt; Rattus norvegicus Comt

Reaction 19: State transition
Mg2+ + norepinephrine => Mg2+ + (degraded)
Catalysed by: MAO | COMT

Reaction 20: Transport
dopamine [dense core granule] => dopamine
Activated by: SNARE [dense core granule]
Next: step 23, step 21

Reaction 21: Heterodimer association
Na+ + DAT [cytosol] + dopamine => Complex (DAT/dopamine) [cytosol]
Where:
  DAT: family of Homo sapiens SLC6A3; Mus musculus Slc6a3; Rattus norvegicus Slc6a3
  Complex (DAT/dopamine) = complex of dopamine, DAT, Na+
Next: step 22

Reaction 22: Dissociation
Complex (DAT/dopamine) => Na+ + dopamine + DAT
Compartment: cytosol
Next: step 21

Reaction 23: State transition
Mg2+ + dopamine => Mg2+ + (degraded)
Catalysed by: COMT

Reaction 24: Transport
DOPA [dense core granule] => DOPA
Activated by: SNARE [dense core granule]

Genes (27): COMT, DBH, DDC, INMT, MAOA, MAOB, NNMT, PNMT, SLC18A1, SLC18A2, SLC6A15, SLC6A16, SLC6A17, SLC6A18, SLC6A19, SLC6A2, SLC6A20, SLC6A3, SNAP23, SNAP25, SNAP29, STX12, STX7, TH, VAMP1, VAMP2, VTI1B

Name of the pathway: Adrenaline and noradrenaline biosynthesis
PANTHER Pathway P00001

Synthesis of catecholamines from dietary tyrosine to dopamine, norepinephrine and epinephrine is crucial for brain development. Dopamine primarily functions in the central nervous system as a modifier of fine movement (eg. Parkinsons disease occurs when dopamine is lacking primarily in late life), or in brain reward pathways (eg. schizophrenia occurs when dopamine is too abundant, primarily early in life). Epinephrine (adrenalin) and norepinephrine (noradrenalin) are the primary peripheral and central, respectively, vasoconstrictors. These hormones are involved in the fight or flight response in all vertebrates, and excessive levels of epinephrine have been found in animals in pack leader positions (alpha males).
Website=http://www.beatcfsandfms.org/html/neurotransmitters.html
Website=http://www.ncbi.nlm.nih.gov/entrez/query.fcgi?cmd=Retrieve&db=pubmed&dopt=Abstract&list_uids=1105716
Website=http://www.neuro.wustl.edu/neuromuscular/lab/catechol.htm#comt
Website=http://www.nobel.se/medicine/laureates/1970/axelrod-lecture.pdf
Website=http://www.pharmacology2000.com/lectures/Autonomics/Introduction/page4.htm